SCAT8 (Homo sapiens): relations recorded in Comparative Toxicogenomics Database

SCAT8 is affected by BKM120 [PMID 36139627]; N-Nitrosopyrrolidine [PMID 32234424]; S-(1,2-dichlorovinyl)-L-cysteine [PMID 35811015]; lipopolysaccharide [PMID 35811015]; sotorasib [PMID 36139627]; trametinib [PMID 36139627].